Curated chemical-gene interactions, Comparative Toxicogenomics Database
Organism: Rattus norvegicus

Effects on cell and tissue processes:
- [Cisplatin affects amino acid metabolic process] which results in decreased abundance of the compound, in Serum (PMID 39182635)

Compound: alpha-aminobutyric acid (MeSH C012223)
